LTC4S, leukotriene C4 synthase (Macaca mulatta)

Lipid-related gene in the LIPID MAPS Proteome Database (LMP014333). Gene ID 705233. UniProt F7EF92.

Alternate names: leukotriene C4 synthase;
Map Location: chromosome:6
KEGG pathways: Arachidonic acid metabolism; Metabolic pathways
GO function: enzyme activator activity (IEA); leukotriene-C4 synthase activity (IEA); lipid binding (IEA)
GO process: leukotriene metabolic process (IEA)
GO component: endoplasmic reticulum (IEA); integral component of membrane (IEA); nuclear envelope (IEA)
Domains: 5-lipoxygenase-activating protein; FLAP/GST2/LTC4S, conserved site; Membrane associated eicosanoid/glutathione metabolism-like domain; Membrane-associated, eicosanoid/glutathione metabolism (MAPEG) protein